# Parp1 (poly (ADP-ribose) polymerase family, member 1)

Organism: Mus musculus
Source: TRRUST v2
Content: regulatory links found by sentence-based text mining and checked by hand

Activated targets (4):
- E2f1 (E2F transcription factor 1): PMID 9649317, 10490838
- Nos2 (nitric oxide synthase 2, inducible): PMID 23357477
- Nkx2-1 (NK2 homeobox 1): PMID 16461352
- Fn1 (fibronectin 1): PMID 22223884

Repressed targets (1):
- Nfkb1 (nuclear factor of kappa light polypeptide gene enhancer in B cells 1, p105): PMID 11135624

Targets, direction not stated (6):
- Sh3bp2 (SH3-domain binding protein 2): PMID 22820184
- Mmp9 (matrix metallopeptidase 9): PMID 18468597
- Apod (apolipoprotein D): PMID 20493910
- Il10 (interleukin 10): PMID 20181890
- Rela (Rela proto-oncogene, NFKB subunit): PMID 25926428
- Vcam1 (vascular cell adhesion molecule 1): PMID 25926428
